GNAS
Type: protein
Organism: Homo sapiens
Identifier: Q5JWF2
Protein name: Guanine nucleotide-binding protein G(s) subunit alpha isoforms XLas

Curated causal relations that act on it:
1. MC3R (Melanocortin receptor 3) up-regulates the activity of GNAS.
  Evidence (PMID 22215617; Homo sapiens): We hypothesize that XLαs may be involved in this regulatory loop by coupling to melanocortin receptors 3 and 4 in the hypothalamus.
2. MC4R (Melanocortin receptor 4) up-regulates the activity of GNAS.
  Evidence (PMID 22215617; Homo sapiens): We hypothesize that XLαs may be involved in this regulatory loop by coupling to melanocortin receptors 3 and 4 in the hypothalamus.
3. LPAR6 (Lysophosphatidic acid receptor 6) up-regulates the activity of GNAS by binding.
  Evidence (PMID 23182454; Homo sapiens, hepatoma cell line): LPAR1 is reported to associate with Gia,G12/13a,orGqa; LPAR3 with Gia or Gqa; and LPAR6 withGia,G12/13a,orGsa.